Enzyme: CAMK2A
Organism: Homo sapiens
Modification: phosphorylation
Protein name: Calcium/calmodulin-dependent protein kinase type II subunit alpha

Substrates and sites (the sources may list a subunit or partner of the modifying enzyme):
ADCY3: Ser1076 [KEA; PMID 8798667, 9768837]
AKAP5: Thr87 [PhosphoSite]; Ser92 [PhosphoSite]
ALOX5: Ser272 [HPRD, KEA, PhosphoSite, SIGNOR, phosphoELM; PMID 10779545, 11844797, 18978352]
ATP2A2: Ser38 [HPRD, KEA, PhosphoSite, SIGNOR, phosphoELM; PMID 7929371]
BECN1: Ser90 [PhosphoSite]; Ser93 [PhosphoSite]; Ser96 [PhosphoSite]
CACNA1B: Ser2120 [SIGNOR; PMID 16982421]
CACNA1H: Ser1198 [PhosphoSite]; Ser2137 [SIGNOR; PMID 38001892]
CACNA1S: Ser1575 [SIGNOR; PMID 20937870]
CALD1: Ser643 [SIGNOR; PMID 2170388]; Ser656 [SIGNOR; PMID 2170388]
CAMK2A: Thr286 [HPRD, KEA, PhosphoSite, SIGNOR, phosphoELM; PMID 10087064, 16126727, 16172120, 9452388, 1849884]; Thr305 [HPRD, KEA, PhosphoSite, SIGNOR; PMID 12408851, 1324926]; Thr306 [KEA, PhosphoSite, SIGNOR; PMID 12408851, 1324926]; Ser314 [SIGNOR; PMID 1324926]
CAMK4: Ser337 [KEA; PMID 8636117]; Ser341 [KEA; PMID 8636117]; Ser345 [KEA; PMID 8636117]
CARD11: Ser116 [PhosphoSite]
CD44: Ser706 [HPRD, PhosphoSite, SIGNOR, phosphoELM; PMID 11463356, 9580567]
CDKN1B: Ser10 [HPRD, PhosphoSite, phosphoELM]
CEBPB: Ser325 [HPRD, KEA, PhosphoSite, SIGNOR, phosphoELM; PMID 1314426]
CFL2: Ser24 [KEA; PMID 9677407]
CHAT: Thr456 [HPRD, KEA, PhosphoSite; PMID 10861222, 12486117]; Thr574 [HPRD, KEA, PhosphoSite, SIGNOR; PMID 10861222, 12486117]
CLCN3: Ser51 [KEA, phosphoELM; PMID 14754994]; Ser109 [KEA, PhosphoSite, SIGNOR, phosphoELM; PMID 14754994]
CREB1: Ser133 [KEA; PMID 11018520, 11160957, 11175347, 11698596, 11909979, 11969286, 12235136, 12356771, 15733869, 7958915, 8688081, 8887554, 9528766, 9687510, 9829964]; Ser142 [KEA, SIGNOR; PMID 7958915, 11013247, 11970864, 9668047]
CTNNB1: Thr332 [PhosphoSite]; Thr472 [PhosphoSite]; Ser552 [HPRD, PhosphoSite, phosphoELM]
CYLD: Ser362 [PhosphoSite, SIGNOR; PMID 24614225]; Ser418 [PhosphoSite]; Ser772 [PhosphoSite, SIGNOR; PMID 24614225]
DAGLA: Ser782 [PhosphoSite, SIGNOR; PMID 23502535]; Ser808 [PhosphoSite, SIGNOR; PMID 23502535]
DLG1: Ser232 [HPRD, KEA, SIGNOR, phosphoELM; PMID 12933808]
DLG4: Ser73 [PhosphoSite]
DLGAP1: Ser44 [PhosphoSite]; Ser356 [SIGNOR; PMID 23143515]
EGFR: Ser768 [HPRD, KEA, PhosphoSite, SIGNOR, phosphoELM; PMID 10347170, 15302935]; Ser1064 [HPRD, KEA, PhosphoSite, SIGNOR, phosphoELM; PMID 10347170, 18669648, 18691976, 20068231, 17081983]; Ser1070 [HPRD, KEA, PhosphoSite, SIGNOR, phosphoELM; PMID 10347170, 1309762, 15302935, 1956339, 3138233, 7505275, 7805884, 92065884]; Ser1071 [HPRD, KEA, PhosphoSite, SIGNOR, phosphoELM; PMID 10347170, 1309762, 15302935, 1956339, 3138233, 7505275, 7805884, 92065884]; Ser1081 [HPRD, KEA, PhosphoSite, SIGNOR, phosphoELM; PMID 10347170, 16799092, 18669648, 18691976, 20068231, 15302935]; Ser1120 [HPRD, KEA, PhosphoSite, SIGNOR; PMID 10347170]; Ser1166 [HPRD, KEA, PhosphoSite, SIGNOR, phosphoELM; PMID 10347170, 16799092, 17389395, 18669648, 18691976, 20068231, 20166139, 15302935, 15901825]
ERBB2: Thr1142 [KEA; PMID 8700533]; Thr1172 [KEA, PhosphoSite, phosphoELM; PMID 8700533]
ESPL1: Ser1501 [PhosphoSite, phosphoELM]
ETS1: Ser251 [HPRD, KEA, PhosphoSite, SIGNOR, phosphoELM; PMID 12475968]; Ser257 [HPRD, KEA, PhosphoSite, SIGNOR, phosphoELM; PMID 12475968]; Ser282 [HPRD, KEA, PhosphoSite, SIGNOR, phosphoELM; PMID 12475968]; Ser285 [HPRD, KEA, PhosphoSite, SIGNOR, phosphoELM; PMID 12475968]; Ser295 [HPRD, PhosphoSite, phosphoELM]; Ser301 [HPRD, PhosphoSite, phosphoELM]; Ser326 [HPRD, PhosphoSite, phosphoELM]; Ser329 [HPRD, PhosphoSite, phosphoELM]
ETS2: Ser246 [PhosphoSite, SIGNOR; PMID 19182667]; Ser310 [PhosphoSite, SIGNOR; PMID 19182667]; Ser313 [PhosphoSite, SIGNOR; PMID 19182667]
FBXO43: Ser192 [SIGNOR; PMID 16407128]; Thr234 [PhosphoSite]
FLNA: Ser2523 [HPRD, KEA, PhosphoSite, phosphoELM; PMID 11290523]
GABBR1: Ser868 [SIGNOR; PMID 20643921]
GABRB1: Ser409 [KEA; PMID 8027073]; Ser434 [KEA; PMID 8027073]
GABRG2: Thr395 [KEA; PMID 8027073]
GFAP: Ser13 [HPRD, KEA, PhosphoSite, SIGNOR, phosphoELM; PMID 12177195, 12686604, 2114109, 2155236, 7822264, 9099667]; Ser17 [HPRD, KEA, PhosphoSite, SIGNOR, phosphoELM; PMID 12177195, 2114109, 2155236, 7822264]; Ser38 [HPRD, KEA, PhosphoSite, SIGNOR, phosphoELM; PMID 12177195, 12686604, 2114109, 2155236, 7822264, 9099667]; Ser393 [HPRD, KEA, SIGNOR; PMID 2114109, 7822264]
GFPT1: Ser261 [HPRD, PhosphoSite, SIGNOR, phosphoELM; PMID 17941647]
GLO1: Thr107 [PhosphoSite, SIGNOR; PMID 32966793]
GRIA1: Ser567 [PhosphoSite]; Ser577 [PhosphoSite]; Ser849 [KEA; PMID 12609872, 8663994, 9407043]
GRIA4: Ser862 [SIGNOR; PMID 12536214]
GRIN2A: Ser1291 [HPRD, KEA; PMID 12147342]; Ser1459 [PhosphoSite]
GRIN2B: Ser383 [HPRD, KEA; PMID 8940188]; Ser1303 [HPRD, KEA, PhosphoSite, SIGNOR, phosphoELM; PMID 11306676, 12147342, 8940188]
HDAC5: Ser259 [PhosphoSite]; Ser498 [PhosphoSite]
HOMER3: Ser120 [SIGNOR; PMID 18480293]; Ser159 [SIGNOR; PMID 18480293]; Ser176 [SIGNOR; PMID 18480293]
HRH1: Thr140 [KEA, PhosphoSite, SIGNOR, phosphoELM; PMID 15107581]; Thr142 [KEA, PhosphoSite, phosphoELM; PMID 15107581]; Ser396 [KEA, PhosphoSite, phosphoELM; PMID 15107581]; Ser398 [KEA, PhosphoSite, SIGNOR, phosphoELM; PMID 10101032, 15107581]
HSF1: Ser230 [HPRD, KEA, PhosphoSite, SIGNOR, phosphoELM; PMID 11447121, 15302935]
ID1: Ser36 [PhosphoSite, SIGNOR; PMID 29079782]
IL6ST: Ser780 [KEA; PMID 16036214]; Ser782 [PhosphoSite]
ITGB1: Thr788 [PhosphoSite]; Thr789 [PhosphoSite]
ITGB1BP1: Thr38 [HPRD, KEA, PhosphoSite, SIGNOR, phosphoELM; PMID 9813144]
ITPKA: Thr311 [HPRD, KEA, PhosphoSite, SIGNOR, phosphoELM; PMID 9155020, 9374536]
KCND1: Ser555 [PhosphoSite]
KCND2: Ser438 [KEA; PMID 15071113]; Ser459 [KEA; PMID 15071113]
KCNJ11: Thr180 [PhosphoSite]; Thr224 [PhosphoSite]
KCNQ2: Ser438 [PhosphoSite]
KIF3A: Ser687 [HPRD, PhosphoSite, phosphoELM]
KRT18: Ser53 [HPRD, KEA, PhosphoSite, SIGNOR, phosphoELM; PMID 1374067, 17924679, 18669648, 19007248, 20068231, 7523419, 15368451]
KRT8: Ser432 [KEA; PMID 11788583, 9054461, 9524113, 97207326]
LIPE: Ser855 [SIGNOR; PMID 9636039]
LRRC7: Ser1439 [HPRD, KEA, SIGNOR; PMID 11160423]
MAPT: Ser204 [KEA; PMID 10090741, 12387894, 7706316, 8999860, 9735171, 9771888, 9832145]; Ser262 [KEA, PhosphoSite; PMID 10090741, 12387894, 7706316, 8999860, 9735171, 9771888, 9832145]; Ser267 [KEA; PMID 10737616, 12387894, 12435421, 7706316, 9771888, 9832145]; Ser298 [KEA; PMID 10737616, 12387894, 12435421, 7706316, 9771888, 9832145]; Ser356 [KEA; PMID 10737616, 12387894, 12435421, 7706316, 9771888, 9832145]; Ser416 [PhosphoSite]; Thr548 [SIGNOR; PMID 10090741]; Ser552 [SIGNOR; PMID 10090741]; Ser579 [HPRD, KEA, SIGNOR; PMID 10090741, 12387894, 7706316, 8999860, 9735171, 9771888, 9832145]; Ser597 [HPRD, PhosphoSite, phosphoELM]; Ser673 [HPRD, KEA; PMID 10737616, 12387894, 12435421, 7706316, 9771888, 9832145]; Ser691 [HPRD, PhosphoSite]; Ser751 [HPRD, PhosphoSite]
MYOG: Thr87 [KEA; PMID 14751541, 14966278]
NCOR2: Ser2426 [HPRD, PhosphoSite, SIGNOR; PMID 22888005]; Ser2453 [HPRD, PhosphoSite]
NOS1: Ser852 [HPRD, KEA, SIGNOR, phosphoELM; PMID 10400690, 10874031, 12630910, 1375933]; Ser886 [HPRD, PhosphoSite, phosphoELM]
NOX5: Ser475 [PhosphoSite]; Thr494 [PhosphoSite]; Ser498 [PhosphoSite]; Ser502 [PhosphoSite]; Ser521 [SIGNOR; PMID 21642394]; Thr540 [SIGNOR; PMID 21642394]; Ser544 [SIGNOR; PMID 21642394]; Ser547 [SIGNOR; PMID 21642394]; Ser548 [SIGNOR; PMID 21642394]; Ser659 [PhosphoSite]
NR1I2: Thr290 [PhosphoSite]
OPRM1: Ser268 [PhosphoSite, SIGNOR; PMID 10908300]; Ser270 [SIGNOR; PMID 10908300]; Ser361 [PhosphoSite]; Thr372 [SIGNOR; PMID 10908300]
PDC: Ser2 [HPRD, KEA; PMID 11331285]; Ser21 [HPRD, KEA; PMID 11331285, 2394752]; Ser54 [HPRD, KEA, SIGNOR; PMID 11331285]; Ser73 [HPRD, KEA, SIGNOR; PMID 11331285, 2394752]
PEA15: Ser116 [KEA, SIGNOR; PMID 12808093, 9721757, 15916534]
PKD2L1: Thr591 [SIGNOR; PMID 37193065]
PLA2G4A: Ser515 [HPRD, KEA, PhosphoSite, phosphoELM; PMID 11479288]
PLCB3: Ser537 [HPRD, KEA, PhosphoSite, phosphoELM; PMID 11325525, 15302935, 16126727]
PLN: Ser16 [KEA; PMID 10988285, 2544595]; Thr17 [HPRD, KEA, PhosphoSite, phosphoELM; PMID 10988285, 12692124, 2544595]
PPP1R14A: Thr38 [KEA; PMID 11287002, 12030846, 12563012, 12604330, 15003508, 15184667, 15665049]; Ser130 [HPRD, KEA, PhosphoSite, phosphoELM; PMID 12604330]
PPP2R2B: Ser20 [PhosphoSite]; Ser21 [PhosphoSite]; Ser22 [PhosphoSite]
PTK2: Ser843 [SIGNOR; PMID 15845548]
PTTG1: Ser31 [PhosphoSite, SIGNOR; PMID 24781523]; Thr66 [PhosphoSite, SIGNOR; PMID 24781523]; Ser87 [PhosphoSite, SIGNOR; PMID 24781523]; Ser89 [PhosphoSite, SIGNOR; PMID 24781523]
QDPR: Ser223 [KEA; PMID 8137944]
RCHY1: Thr154 [PhosphoSite, SIGNOR; PMID 17568776]; Ser155 [PhosphoSite, SIGNOR; PMID 17568776]
RIMS1: Ser242 [SIGNOR; PMID 12871946]; Ser288 [SIGNOR; PMID 12871946]
RRAD: Ser273 [HPRD, PhosphoSite]
RYR2: Ser2808 [HPRD, KEA, PhosphoSite, phosphoELM; PMID 10830164, 14514795, 14715536, 15790957, 17643448]; Ser2814 [PhosphoSite, phosphoELM]
SCN5A: Ser11 [PhosphoSite]; Ser12 [PhosphoSite]; Thr17 [PhosphoSite]; Ser20 [PhosphoSite]; Ser42 [PhosphoSite]; Ser61 [PhosphoSite]; Thr455 [PhosphoSite]; Ser457 [PhosphoSite]; Ser460 [PhosphoSite]; Ser464 [PhosphoSite]; Ser471 [PhosphoSite]; Ser483 [PhosphoSite]; Ser484 [PhosphoSite]; Ser497 [PhosphoSite]; Ser499 [PhosphoSite]; Ser510 [PhosphoSite]; Ser516 [PhosphoSite, SIGNOR; PMID 33410863]; Ser528 [PhosphoSite]; Ser539 [PhosphoSite]; Thr570 [PhosphoSite]; Ser571 [PhosphoSite, SIGNOR; PMID 33410863]; Ser577 [PhosphoSite]; Thr594 [SIGNOR; PMID 33410863]; Ser664 [PhosphoSite]; Ser667 [PhosphoSite]; Ser1003 [PhosphoSite]; Ser1503 [PhosphoSite]; Ser1865 [PhosphoSite]; Ser1885 [PhosphoSite]; Ser1920 [PhosphoSite]; Ser1925 [PhosphoSite]; Ser1934 [PhosphoSite]; Ser1937 [PhosphoSite]; Ser1998 [PhosphoSite]; Ser2007 [PhosphoSite]
SCN8A: Ser541 [PhosphoSite]; Ser561 [PhosphoSite, SIGNOR; PMID 32611770]; Ser641 [PhosphoSite, SIGNOR; PMID 32611770]; Thr642 [PhosphoSite, SIGNOR; PMID 32611770]
SLC1A3: Thr26 [PhosphoSite]; Thr37 [PhosphoSite]
SLC6A4: Ser13 [PhosphoSite]
SLN: Thr5 [PhosphoSite, SIGNOR; PMID 23455424]
SMAD2: Ser110 [HPRD, KEA, NCI-PID, PhosphoSite, SIGNOR; PMID 11027280]; Ser240 [HPRD, KEA, NCI-PID, PhosphoSite, SIGNOR; PMID 11027280]; Ser260 [HPRD, KEA, NCI-PID, PhosphoSite, SIGNOR; PMID 11027280]
SNCA: Ser129 [HPRD, PhosphoSite, phosphoELM]
SPR: Ser213 [HPRD, PhosphoSite, phosphoELM]
SPTBN4: Ser2254 [PhosphoSite]
SRF: Ser103 [HPRD, KEA, PhosphoSite, SIGNOR, phosphoELM; PMID 10318869, 10753652, 8413226, 12171911]; Thr160 [HPRD, KEA, SIGNOR; PMID 10753652]
STMN1: Ser16 [PhosphoSite, SIGNOR; PMID 16982419, 9686569]
SYNGAP1: Ser779 [SIGNOR; PMID 14970204]; Ser780 [SIGNOR; PMID 14970204]; Ser1073 [HPRD, SIGNOR; PMID 14970204, 15358237]; Thr1077 [HPRD, SIGNOR; PMID 15358237]; Ser1138 [HPRD, SIGNOR; PMID 14970204]
TCAP: Ser157 [HPRD, PhosphoSite, phosphoELM]; Ser161 [HPRD, PhosphoSite]
TH: Ser19 [HPRD, KEA, PhosphoSite, SIGNOR, phosphoELM; PMID 11359875, 1680128, 17570479, 6150037, 7901013]; Ser35 [PhosphoSite]; Ser40 [PhosphoSite]; Ser44 [PhosphoSite]; Ser67 [KEA; PMID 11502746, 12421349, 1347949, 1680128]; Ser71 [HPRD, KEA, PhosphoSite, phosphoELM; PMID 11502746, 12421349, 1347949, 1680128]
VIM: Ser83 [HPRD, KEA, PhosphoSite, phosphoELM; PMID 10852918, 12761892, 15345747, 16140754, 9794428]
VPS72: Thr86 [KEA; PMID 7702631]; Thr137 [KEA; PMID 7702631]; Thr168 [KEA; PMID 7702631]
YWHAB: Ser64 [KEA; PMID 12619878]